Pathway figure: Neuropathic Lysosomal Storage Disorders
Paper: Neuropathic Lysosomal Storage Disorders. Gregory M. Pastores, et al. Neurol Clin. ;31(4):1051-1071. PMC3988112, F3

Caption: The sphingolipids consist in a ceramide molecule attached to a long-chain sphingoid base (sphingosine), which is bound to a long-chain fatty acid. The degradation of specific sphingolipids requires specific enzymes, which are depicted here in each step of the pathway. The correspondent lysosomal storage disease (underlined) associated with each enzyme (italic) is also shown. Some the lysosomal enzymes need co-factors called sphingolipid activator proteins for the catalysis of their specific substrates. Examples of these co-factors are a group of proteins called saponins (Sap), here described as Sap A, B, C and D.
